Primary pathogenic processes in sickle cell disease
Measuring success: utility of biomarkers in sickle cell disease clinical trials and care. Ram Kalpatthi, et al. Hematology Am Soc Hematol Educ Program. 2018 Nov 30;2018(1):482-492. PMC6246014, F1

Simplified schematic of the primary pathogenic processes in SCD. SCD is caused by the inheritance of a mutated β-globin chain of hemoglobin (HbS). Polymerization of HbS in RBCs is the primary, fundamental lesion of SCD and leads to the pathognomonic sickle, crescent-like deformation of RBCs. Sickling of RBCs in turn leads to rheological, inflammatory, and cellular pathology via multiple interlinked pathways that affect every compartment of the vasculature. Hemolysis and endothelial dysfunction, sterile inflammation, hemostatic activation, oxidant stress, blood hyperviscosity, and cellular hyperadhesion have all been described as necessary components of vaso-occlusion, the primary pathology of SCD. All pathways are closely interlinked. For instance, sterile inflammation is the major determinant of cellular hyperadhesion, and hemolysis is responsible in large part for hemostatic activation and oxidant stress. Each pathway may be the predominant mechanism of vaso-occlusion in certain vascular beds or in response to specific triggers, and all pathways, as well as HbS polymerization, are further stimulated and enhanced by vaso-occlusion in a vicious cycle. For instance, vaso-occlusion leads to ischemia-reperfusion injury, a major determinant of oxidant stress.

Text mining of the figure suggests these Homo sapiens genes: HBA2, HBA1, HBB, HBZ, HBD, HBM, HBQ1, HBG1, HBG2, HBE1
